RHEA:53604: 1-hexadecanoyl-sn-glycero-3-phosphate + H2O = 1-hexadecanoyl-sn-glycerol + phosphate

Left side:
- 1-hexadecanoyl-sn-glycero-3-phosphate [1-palmitoyl-sn-glycerol 3-phosphate(2−)]: CHEBI:57518; formula C19H37O7P, charge -2; SMILES CCCCCCCCCCCCCCCC(=O)OC[C@@H](O)COP(=O)([O-])[O-]
- H2O [water]: CHEBI:15377; formula H2O, charge 0; SMILES O
Right side:
- 1-hexadecanoyl-sn-glycerol: CHEBI:75542; formula C19H38O4, charge 0; SMILES CCCCCCCCCCCCCCCC(=O)OC[C@@H](O)CO
- phosphate [hydrogenphosphate]: CHEBI:43474; formula HO4P, charge -2; SMILES O=P([O-])([O-])O
Reaction SMILES (left to right): CCCCCCCCCCCCCCCC(=O)OC[C@@H](O)COP(=O)([O-])[O-].[H]O[H]>>CCCCCCCCCCCCCCCC(=O)OC[C@@H](O)CO.O=P([O-])([O-])O
Status: approved, chemically balanced.
Gene Ontology function: GO:0052642 lysophosphatidic acid phosphatase activity
Specific form of: a 1-acyl-sn-glycero-3-phosphate + H2O = a 1-acyl-sn-glycerol + phosphate (RHEA:33155)

Enzymes curated in Swiss-Prot (3 proteins, 3 organisms):
- Homo sapiens (Human): EPHX2, Bifunctional epoxide hydrolase 2 (P34913; physiological direction left-to-right; experimental; PMID:22217705, PMID:22387545)
- Mus musculus (Mouse): Ephx2, Bifunctional epoxide hydrolase 2 (P34914; physiological direction left-to-right; by similarity)
- Rattus norvegicus (Rat): Ephx2, Bifunctional epoxide hydrolase 2 (P80299; physiological direction left-to-right; by similarity)

Literature: PMID:22217705, PMID:22387545
